PutR regulon
Bacillus licheniformis DSM 13, RegPrecise 3

Biological process: Proline utilization
Effector: Proline
Regulator family: SrmR
Regulator locus tag: BLi00376
Regulog: PutR - Bacillales
Regulator type: Transcription factor
Regulation mode: activator
Size: 4 genes in 1 operons
Method: comparative genomics reconstruction; positions are relative to the first gene's start codon

Regulated operons:
- putB-putC-putP-putR. Site: TTGTGGAAAAACCACAA at -121 (score 6.7). Genes: putB (BLi00373): Proline dehydrogenase (EC 1.5.99.8); putC (BLi00374): Delta-1-pyrroline-5-carboxylate dehydrogenase (EC 1.5.1.12); putP (BLi00375): Proline/sodium symporter (TC 2.A.21.2.1); putR (BLi00376): Putative transcriptional regulator of proline utilization.
